Relations of Homo sapiens CST13P in Comparative Toxicogenomics Database, through Pathway Commons

CST13P is affected by Arsenic [PMID 25304211]; benzo[a]pyrene [PMID 27901495].